Pathway: L-threonine biosynthesis
Organism: Streptomyces avermitilis (strain ATCC 31267 / DSM 46492 / JCM 5070 / NBRC 14893 / NCIMB 12804 / NRRL 8165 / MA-4680)

Class: Amino-acid biosynthesis

Sub-pathway: L-threonine from L-aspartate
Step 4 of 5: Homoserine kinase, gene thrB (SAV_2916), UniProt Q82J66, EC 2.7.1.39
  L-homoserine + ATP = O-phospho-L-homoserine + ADP + H(+) [RHEA:13985]
  Location: Cytoplasm
  Evidence for the pathway: by sequence model
